Proposed model of AMPK actions on gene expressions in liver of chickens fed with quercetin [(–), Down, (+), Up] change
Effect of Quercetin on Lipids Metabolism Through Modulating the Gut Microbial and AMPK/PPAR Signaling Pathway in Broilers. Mi Wang, et al. Front Cell Dev Biol. 2021;9:616219. PMC7900412, FIGURE 4

Text mining of the figure suggests these Homo sapiens genes: PIK3CA, PIK3CG, PIK3R3, PIK3R4, PIK3CB, PIK3CD, PIK3R5, PIK3R6, AKT2, AKT3, AKT1, STK11, ACACB, ACACA, SREBF1, CHPT1, CD36
